Organic solute transporter subunit alpha (gene SLC51A, UniProt Q8R000, HMDBP12659); also called OST-alpha, Solute carrier family 51 subunit alpha

Organism: Mus musculus
Specific function: Essential component of the Ost-alpha/Ost-beta complex, a heterodimer that acts as the intestinal basolateral transporter responsible for bile acid export from enterocytes into portal blood. Efficiently transports the major species of bile acids.
Domains: Solute_trans_a (PF03619)

Pathways
Bile secretion (map04976)

Associated metabolites
Bile acid

Gene Ontology
Biological process: bile acid and bile salt transport; bile acid secretion; organic substance transport
Cellular component: protein-containing complex; endoplasmic reticulum membrane; integral to membrane; plasma membrane; basolateral plasma membrane
Molecular function: protein homodimerization activity; protein heterodimerization activity; bile acid transmembrane transporter activity; transmembrane transporter activity

References
PMID 15489334, PMID 16141072, PMID 21183079, PMID 15563450, PMID 16317684, PMID 16357058, PMID 16628672, PMID 17650074, PMID 18292224, PMID 22535958